Possible Homo sapiens genes, matched automatically to the figure's text: TNF, BDNF, CNTF, GDNF, NGF

Caption: The mechanism of BMSCs transplantation on neural plasticity. BMSCs transplantation can inhibit the expression of pro-inflammatory cytokines TNF-α, IL-1β and IFN-γ, promote the expression of anti-inflammatory cytokines IL-10 and TGF-β, regulate Botch signaling pathway, so as to improve neuroinflammation; BMSCs transplantation increases SOD content, decreased apoptosis, LDH activity and MDA content, and increased the expression of BDNF, CNTF, BCL-2 and GSH. They can regulate oxidative stress response; BMSCs transplantation can also promote the release of neurotrophic factors and cell migration, including the upregulation of BDNF, GDNF, VEGF and NGF; PI3K/Akt and Hippo signaling pathways are also involved; BMSCs-Exos can promote the increase of M2 phenotype and the decrease of M1 phenotype, while IL-1β, TNF-α, iNOS and other cytokines are reduced, IL-10 and TGF-β are increased, and the number of TUNEL positive neurons is reduced, so as to promote neural plasticity and neural recovery
Paper: Progress of bone marrow mesenchymal stem cell transplantation on neural plasticity in brain. Wenjing Li, et al. Front Cell Dev Biol. 2025;13(NA). PMC12185286, F2
Pathway figure: Mechanism of BMSCs transplantation on neural plasticity
